Pathway figure: Schematic summary of the dual roles of copper in cancer biology and copper-modulating therapies
Paper: Innovative cross-intervention: copper ions and metabolic pathways in cancer therapy. Lili Niu, et al. Cancer Biol Med. 2026 Jan 15;23(1). PMC12911434, F1

Caption: Schematic summary of the dual roles of copper in cancer biology and copper-modulating therapies. This figure illustrates the complex relationship between copper in cancer biology and potential copper-modulating therapies, showing how copper, through copper-dependent cell death pathways, contributes to malignant progression. Various therapies, such as nanoparticles, chelators, and ionophores, are shown as strategies to disrupt copper trafficking, selectively killing cancer cells. The figure also highlights future directions in therapy, including immunotherapy/gene therapy, multi-metal targeting, and artificial metalloenzymes to further enhance cancer treatment. DSF, disulfiram; ES, elesclomo
